MAN2B2 (Homo sapiens): relations recorded in Comparative Toxicogenomics Database
Gene-to-gene relations here were derived automatically, often by joining two papers through a shared chemical. They need not mean that one gene acts on the other.

MAN2B2 has its expression controlled by INS [PMID 28628672]; NOG [PMID 27188386]; PPARA [PMID 19710929].
MAN2B2 has its state changed by CXCL8 [PMID 25435355, 28238931]; HSPA1A [PMID 25435355, 31730894].
MAN2B2 is affected by 2,2',4,4'-Tetrabromodiphenyl ether [PMID 37385330]; 2,3,7,8-tetrachlorodibenzodioxine [PMID 21632981]; 3-isobutyl-1-methyl-7H-xanthine [PMID 28628672]; 5-aza-2'-deoxycytidine [PMID 23300844]; N(alpha)-methyl-L-tryptophan [PMID 31054353]; aflatoxin B1 [PMID 30157460]; all-trans-retinoic acid [PMID 33167477]; benzo[a]pyrene [PMID 25435355]; bis(2-ethylhexyl) phthalate [PMID 31163220]; bisphenol A [PMID 31601247]; bisphenol F [PMID 28628672]; butanal [PMID 26079696]; cisplatin [PMID 23300844]; copper(II) sulfate [PMID 19549813]; dexamethasone [PMID 28628672]; dorsomorphin [PMID 27188386]; doxorubicin [PMID 29803840]; indometacin [PMID 28628672]; paracetamol [PMID 22230336]; phenobarbital [PMID 19159669]; phenylmercury acetate [PMID 26272509, 27188386]; pirinixic acid [PMID 19710929]; progesterone [PMID 21540246]; sodium arsenite [PMID 34032870, 37668303, 37682722]; sulindac sulfide [PMID 12734198].
MAN2B2 is affected by sunitinib [PMID 31533062]; tamoxifen [PMID 14699072]; temozolomide [PMID 31758290]; testosterone enanthate [PMID 17440010]; valproic acid [PMID 23179753, 25064622, 25979313].